# Chrysanthemol + NAD+ <=> Chrysanthemal + NADH + H+
KEGG reaction R13654

Equation
Chrysanthemol + NAD+ <=> Chrysanthemal + NADH + H+

Substrate-product pairs
Chrysanthemol / Chrysanthemal (RC00450)

Pathways
alpha-Linolenic acid metabolism (map00592)

Enzymes
(EC 1.1.1.-)

Orthologs
chrysanthemol dehydrogenase (ADH2, K29097)

Comment
chrysanthemol dehydrogenase

References
Xu H et al. Coexpression Analysis Identifies Two Oxidoreductases Involved in the Biosynthesis  of the Monoterpene Acid Moiety of Natural Pyrethrin Insecticides in Tanacetum  cinerariifolium. Plant Physiol 176:524-537 (2018) PMID:29122986
